Pathway figure: Therapeutic targets in the ASK1-dependent stress signaling pathways
Paper: Therapeutic targets in the ASK1-dependent stress signaling pathways. Ryoichi HAYAKAWA, et al. Proc Jpn Acad Ser B Phys Biol Sci. 2012 Oct 11;88(8):434-453. PMC3491083, F3
Possible Homo sapiens genes, matched automatically to the figure's text: MAP3K5, TXNIP, KMT2B, TNF, IRS1, MAPK8

Caption: Possible involvement of ASK1 in insulin resistance and pancreatic β cell apoptosis. a) The ASK1-JNK pathway is involved in insulin resistance. In liver cells, TNFα activates the ASK1-JNK pathway through ROS production, which induces serine phosphorylation of insulin receptor substrate-1 (IRS-1) and subsequent inhibition of tyrosine phosphorylation of IRS, thereby inducing insulin resistance. b) ASK1 is involved in TXNIP-dependent pancreatic β cell apoptosis. In pancreatic β cells, TXNIP is localised mainly in the nucleus. Upon oxidative stress, TXNIP translocates into the mitochondria, binds to Trx2, and dissociates Trx2 from ASK1, leading to ASK1-dependent apoptosis.
